Pathway figure: Hypertonic stress signaling via PGE2
Paper: COX-2 in the Kidney: Good, BAD or Both?. S. Russ Price, et al. Kidney Int. ;80(9):905-907. PMC3664549, F1
Automatic matches of the figure's words to Homo sapiens gene names (unchecked): PRKAR1A, PRKAR2A, PRKACA, PRKACB, PRKACG, PRKAR2B, BAD, PRKAR1B

Caption: Hypertonic stress signaling via PGE2. The diagram depicts the signaling pathway proposed by Kuper et al. for PGE2-mediated inactivation of the pro-apoptotic protein, BAD. Hypertonicity increases cyclooxygenase-2 (COX-2) activity which catalyzes the production of unstable prostaglandin H2 (PGH2) from arachidonic acid. PGH2 is rapidly converted to prostaglandin E2 (PGE2) by PGE synthase (PGES). PGE2 binds to its receptor, EP2 which is coupled to Gsα. Gsα activates adenylyl cyclase which produces cAMP, leading to activation of protein kinase A (PKA). PKA then phosphorylates and inactivates BAD.
